Relations of Homo sapiens IL1A in Comparative Toxicogenomics Database, through Pathway Commons
Gene-to-gene relations here were derived automatically, often by joining two papers through a shared chemical. They need not mean that one gene acts on the other.

IL1A catalyses a step that follows the step catalysed by EGF [PMID 1502195, 2458983]; IFNG [PMID 2458983, 19306086]; IL1B [PMID 1502195, 2458983, 12743569, 19751497, 21513769]; IL6 [PMID 2458983, 20471814]; MIR182 [PMID 2458983, 22045813]; MIR183 [PMID 2458983, 22045813]; MIR96 [PMID 2458983, 22045813]; NGB [PMID 2458983, 19154338]; PSEN1 [PMID 2458983, 21239495]; SLC11A2 [PMID 2458983, 19306086]; SLC30A1 [PMID 2458983, 18615482]; SLC30A2 [PMID 2458983, 17065149, 17126599, 19494234, 19496757]; SLC30A5 [PMID 2458983, 17234632]; SLC30A8 [PMID 2458983, 16984975]; SLC39A1 [PMID 2458983, 11301334, 12888280, 14525987, 15322118, 17126599 and 1 more]; SLC39A4 [PMID 2458983, 12801924, 14709598, 15322118, 17126599, 17202136]; SLC39A6 [PMID 2458983, 12839489, 17126599, 18272141]; SLC39A8 [PMID 2458983, 18390834]; TNF [PMID 1993070, 2458983, 12743569, 19306086, 21513769]; TRPV5 [PMID 2458983, 23968883]; TRPV6 [PMID 2458983, 21146870].
IL1A catalyses a step that precedes the step catalysed by ABCC4 [PMID 8218930, 15167967, 21513769, 22155354, 27659809]; AGT [PMID 16968468, 17666345]; AKR1C2 [PMID 8573067, 21513769]; APP [PMID 8218930, 15167967, 21513769, 28721267]; CES1 [PMID 21049984, 21513769]; CES2 [PMID 21049984, 21513769]; CGA [PMID 8218930, 15167967, 21251947, 21513769, 25016925]; CYP4A11 [PMID 8218930, 15167967, 21513769, 23747687]; EGFR [PMID 8218930, 15167967, 16213893, 21513769]; F2 [PMID 8218930, 15167967, 21513769, 26385185]; IFNG [PMID 16968468, 28242320, 34352350]; IL1B [PMID 8218930, 11882577, 12681956, 15167967, 15180920, 17605605 and 4 more]; IL4 [PMID 8218930, 15167967, 19767084, 21513769, 23688403]; INS [PMID 16968468, 20960276, 26364587]; LYPLA2 [PMID 21513769, 25301951]; MPO [PMID 16968468, 34085520]; NOS3 [PMID 16968468, 20562903]; PLA2G4A [PMID 8218930, 15167967, 20850495, 21513769]; PTGS2 [PMID 8218930, 15167967, 18187276, 20850495, 21513769, 21913898]; SLC22A7 [PMID 15901346, 21513769]; TNF [PMID 8218930, 15167967, 16784723, 16968468, 17192516, 18549505 and 3 more].
IL1A changes the state of A1BG [PMID 1502195, 9278552, 23896426]; A2M [PMID 1502195, 9278552, 23896426]; ADRB2 [PMID 1502195, 9278552, 11752207, 16567806]; AGT [PMID 1502195, 9278552, 23896426]; AHSG [PMID 1502195, 9278552, 23896426]; ALB [PMID 1502195, 9278552, 17034863, 23896426]; ALDOA [PMID 1502195, 9278552, 14534351]; ALG2 [PMID 1502195, 9278552, 18997320]; AMBP [PMID 1502195, 9278552, 23896426]; APCS [PMID 1502195, 9278552, 23896426]; APLP1 [PMID 1502195, 9278552, 24855651]; APLP2 [PMID 1502195, 9278552, 24855651]; APOA1 [PMID 1502195, 9278552, 23896426]; APOA2 [PMID 1502195, 9278552, 23896426]; APOA4 [PMID 1502195, 9278552, 23896426]; APOB [PMID 1502195, 9278552, 23896426]; APOE [PMID 1502195, 9278552, 23896426]; APOL1 [PMID 1502195, 9278552, 23896426]; APP [PMID 1502195, 9278552, 15699049, 16266835, 16325427, 16404590 and 5 more]; ARNT [PMID 1502195, 9278552, 11739637]; ASPA [PMID 1502195, 9278552, 17027983, 17194761]; ATF1 [PMID 8218930, 12164941, 15167967, 21513769]; ATF3 [PMID 8218930, 15167967, 21513769, 30409902]; ATXN3 [PMID 1502195, 9278552, 17300980]; BAX [PMID 8218930, 15167967, 21513769].
IL1A changes the state of BDKRB1 [PMID 1502195, 9278552, 11880373]; BID [PMID 1502195, 9278552, 15126337, 16606632, 16968468]; C1QB [PMID 1502195, 9278552, 23896426]; C1QC [PMID 1502195, 9278552, 23896426]; C1R [PMID 1502195, 9278552, 23896426]; C1S [PMID 1502195, 9278552, 23896426]; C3 [PMID 1502195, 9278552, 23896426]; C4B [PMID 1502195, 9278552, 23896426]; C4BPA [PMID 1502195, 9278552, 23896426]; C4BPB [PMID 1502195, 9278552, 23896426]; C5 [PMID 1502195, 9278552, 23896426]; C6 [PMID 1502195, 9278552, 23896426]; C8A [PMID 1502195, 9278552, 23896426]; C8B [PMID 1502195, 9278552, 23896426]; C8G [PMID 1502195, 9278552, 23896426]; CASP3 [PMID 1502195, 8218930, 9278552, 10222263, 15126337, 15167967 and 7 more]; CASP7 [PMID 10222263, 16968468]; CASP9 [PMID 1502195, 8218930, 9278552, 15167967, 21513769, 25094029 and 1 more]; CCL2 [PMID 8218930, 15167967, 21513769, 21913898]; CCL20 [PMID 15679580]; CCL3 [PMID 8218930, 15167967, 21513769, 21913898]; CCL4 [PMID 8218930, 15167967, 21513769, 21913898]; CCL5 [PMID 13678430, 16968468]; CCS [PMID 1502195, 9278552, 15736924]; CDH1 [PMID 1502195, 9278552, 16844947].
IL1A changes the state of CFB [PMID 1502195, 9278552, 23896426]; CFH [PMID 1502195, 9278552, 23896426]; CFI [PMID 1502195, 9278552, 23896426]; CLU [PMID 1502195, 9278552, 23896426]; CP [PMID 1502195, 9278552, 23896426]; CPN1 [PMID 1502195, 9278552, 23896426]; CPN2 [PMID 1502195, 9278552, 23896426]; CREB1 [PMID 8218930, 12164941, 15167967, 21513769]; CSNK2A1 [PMID 1502195, 9278552, 22317921]; CTNNB1 [PMID 1502195, 9278552, 16844947]; CXCL10 [PMID 8218930, 13678430, 15167967, 16968468, 21513769, 21913898]; CXCL8 [PMID 1502195, 8218930, 9278552, 15167967, 15679580, 16606632 and 6 more]; CYCS [PMID 10222263, 10356289, 10358093, 16968468]; CYP19A1 [PMID 8218930, 15167967, 19001523, 20351196, 21513769, 30409902]; DCD [PMID 1502195, 9278552, 23896426]; DDIT3 [PMID 8218930, 15167967, 17709599, 21513769]; DSP [PMID 1502195, 9278552, 23896426]; EEF1A1 [PMID 1502195, 9278552, 14534351]; ENO1 [PMID 1502195, 9278552, 14534351]; EP300 [PMID 8218930, 15167967, 21513769, 30409902]; ESR1 [PMID 1502195, 9278552, 14640689]; ESRRA [PMID 8218930, 15167967, 20351196, 21513769]; F12 [PMID 1502195, 9278552, 23896426]; F13B [PMID 1502195, 9278552, 23896426]; F2 [PMID 1502195, 9278552, 23896426].
IL1A changes the state of FCN3 [PMID 1502195, 9278552, 23896426]; FGA [PMID 1502195, 9278552, 23896426]; FN1 [PMID 1502195, 9278552, 23896426]; GAPDH [PMID 1502195, 9278552, 14534351]; GCLC [PMID 1502195, 9278552]; GH1 [PMID 1502195, 9278552, 12915731]; GLRA1 [PMID 1502195, 9278552, 16842826]; GSN [PMID 1502195, 9278552, 23896426]; GUCY1A1 [PMID 16968468]; GUCY1B1 [PMID 16968468]; HBA1 [PMID 1502195, 9278552, 23896426]; HBA2 [PMID 1502195, 9278552, 23896426]; HBB [PMID 1502195, 9278552, 23896426]; HBEGF [PMID 1502195, 9278552, 12972402]; HDAC1 [PMID 1502195, 9278552, 16439135]; HDAC4 [PMID 1502195, 9278552, 16439135]; HDAC8 [PMID 1502195, 9278552, 16681389]; HIF1A [PMID 1502195, 8218930, 9278552, 11739637, 15167967, 21513769 and 1 more]; HMOX1 [PMID 1502195, 9278552, 17244614]; HP [PMID 1502195, 9278552, 23896426]; HPGD [PMID 8218930, 15167967, 21513769, 25526675]; HPR [PMID 1502195, 9278552, 23896426]; HPRT1 [PMID 16968468, 22303861, 28454271]; HPX [PMID 1502195, 9278552, 23896426]; HRG [PMID 1502195, 9278552, 23896426].
IL1A changes the state of HRNR [PMID 1502195, 9278552, 23896426]; HSF1 [PMID 1502195, 9278552, 16460681, 17244614]; HSPA1A [PMID 1502195, 9278552, 16460681, 17244614]; ICAM1 [PMID 1502195, 9278552, 16606632]; IDO1 [PMID 16834326, 16968468]; IFNG [PMID 1502195, 9278552, 13678430, 16968468, 17150331]; IGF1 [PMID 1502195, 9278552, 9648927]; IGF1R [PMID 1502195, 9278552, 9648927]; IGF2 [PMID 1502195, 9278552, 9648927]; IGFALS [PMID 1502195, 9278552, 23896426]; IGH [PMID 1502195, 9278552, 23896426]; IGHA1 [PMID 1502195, 9278552, 23896426]; IGHG1 [PMID 1502195, 9278552, 23896426]; IGHG4 [PMID 1502195, 9278552, 23896426]; IGHM [PMID 1502195, 9278552, 23896426]; IGK [PMID 1502195, 9278552, 23896426]; IGKV1-17 [PMID 1502195, 9278552, 23896426]; IGKV3-20 [PMID 1502195, 9278552, 23896426]; IGKV3D-15 [PMID 1502195, 9278552, 23896426]; IGL [PMID 1502195, 9278552, 23896426]; IGLV3-21 [PMID 1502195, 9278552, 23896426]; IKBKB [PMID 1502195, 9278552, 17029595]; IL10 [PMID 1502195, 9278552, 13678430, 16968468, 17150331]; IL12A [PMID 8218930, 11369638, 15167967, 21513769]; IL12B [PMID 8218930, 11369638, 15167967, 21513769].
IL1A changes the state of IL13 [PMID 8218930, 15167967, 15788148, 21513769]; IL1B [PMID 1502195, 2107032, 8980878, 9278552, 9368606]; IL3 [PMID 1502195, 1530641, 9278552]; IL4 [PMID 8218930, 10820229, 15167967, 15788148, 21513769]; IL5 [PMID 8218930, 13678430, 15167967, 15788148, 16968468, 21513769]; IL6 [PMID 1502195, 8218930, 9278552, 10820229, 15167967, 15379866 and 5 more]; IL6ST [PMID 1502195, 9278552, 16606632]; IL9 [PMID 10820229]; INS [PMID 1502195, 9278552, 16362452, 16969698]; ITIH1 [PMID 1502195, 9278552, 23896426]; ITIH2 [PMID 1502195, 9278552, 23896426]; ITIH3 [PMID 1502195, 9278552, 23896426]; ITIH4 [PMID 1502195, 9278552, 23896426]; JCHAIN [PMID 1502195, 9278552, 23896426]; JUN; JUP [PMID 1502195, 9278552, 23896426]; KLK3 [PMID 1502195, 9278552, 17253189]; KLKB1 [PMID 1502195, 9278552, 23896426]; KNG1 [PMID 1502195, 9278552, 23896426]; KRT1 [PMID 1502195, 9278552, 23896426]; KRT10 [PMID 1502195, 9278552, 23896426]; KRT14 [PMID 1502195, 9278552, 23896426]; KRT16 [PMID 1502195, 9278552, 23896426]; KRT2 [PMID 1502195, 9278552, 23896426]; KRT5 [PMID 1502195, 9278552, 23896426].
IL1A changes the state of KRT6A [PMID 1502195, 9278552, 23896426]; KRT9 [PMID 1502195, 9278552, 23896426]; LATS1 [PMID 1502195, 9278552, 35027733]; LATS2 [PMID 1502195, 9278552, 35027733]; LBP [PMID 1502195, 9278552, 23896426]; MAPK14 [PMID 14742690]; MDM2 [PMID 1502195, 9278552, 16965791]; MDM4 [PMID 1502195, 9278552, 16965791]; MGMT [PMID 1502195, 9278552, 12549918, 12974631]; MID1 [PMID 1502195, 9278552, 16529770]; MMP3 [PMID 1502195, 9278552, 12972402]; MMP9 [PMID 1502195, 8218930, 9278552, 15167967, 16606632, 17137715 and 2 more]; MT1A [PMID 1502195, 9278552, 10548558, 16968468, 20329713, 22242602]; MT2A [PMID 1459136, 1502195, 9278552, 11087412, 15698955, 16460681 and 2 more]; MT3 [PMID 1502195, 9278552, 11087412, 11994011, 12081484, 12220637 and 9 more]; MTF1 [PMID 1459136, 1502195, 9278552, 16460681, 21883094]; MTOR [PMID 28046113]; NFKB1; NFKBIA [PMID 1502195, 9278552, 17029595]; NME1 [PMID 1502195, 9278552, 14534351]; NR2F2 [PMID 8218930, 15167967, 19001523, 21513769]; NR5A1 [PMID 8218930, 15167967, 19001523, 21513769]; ORM2 [PMID 1502195, 9278552, 23896426]; P4HB [PMID 1502195, 9278552, 14534351]; PARP1 [PMID 1502195, 8218930, 9278552, 10811113, 15126337, 15167967 and 14 more].
IL1A changes the state of PDIA3 [PMID 1502195, 9278552, 14534351]; PGLYRP2 [PMID 1502195, 9278552, 14506276, 23896426]; PLG [PMID 1502195, 9278552, 23896426]; PON1 [PMID 1502195, 9278552, 23896426]; PRDX1 [PMID 1502195, 9278552, 14534351]; PRLR [PMID 1502195, 9278552, 12915731]; PSPH [PMID 1502195, 9278552, 14534351]; PTGDR [PMID 8218930, 9579725, 15167967, 21513769, 27636113]; PTGER1 [PMID 8218930, 15167967, 20335389, 21513769]; PTGER2 [PMID 8218930, 15167967, 21513769, 27636113, 30102254]; PTGER3 [PMID 8218930, 15167967, 17242161, 21513769, 30102254]; PTGS2 [PMID 8218930, 12164941, 15167967, 21513769]; PTK2 [PMID 1502195, 8218930, 9278552, 9388267, 9706149, 9755104 and 18 more]; PZP [PMID 1502195, 9278552, 23896426]; RELA; S100A2 [PMID 1502195, 9278552, 17050004, 17239974]; S100A7 [PMID 1502195, 9278552, 23896426]; S100A8 [PMID 1502195, 9278552, 17050004]; S100A9 [PMID 1502195, 9278552, 17050004]; SELENOP [PMID 1502195, 9278552, 23896426]; SEMG1 [PMID 1502195, 9278552, 16582407]; SEMG2 [PMID 1502195, 9278552, 17253189]; SERPINA1 [PMID 1502195, 9278552, 23896426]; SERPINA3 [PMID 1502195, 9278552, 23896426]; SERPINA4 [PMID 1502195, 9278552, 23896426].
IL1A changes the state of SERPINA5 [PMID 1502195, 9278552, 17253189]; SERPINA6 [PMID 1502195, 9278552, 23896426]; SERPIND1 [PMID 1502195, 9278552, 23896426]; SHBG [PMID 1502195, 9278552, 23896426]; SIRT1 [PMID 8218930, 15167967, 21513769, 30409902]; SIVA1 [PMID 1502195, 9278552, 16683188]; SLC15A1 [PMID 1502195, 9278552, 21712612]; SLC39A7 [PMID 1502195, 9278552, 22317921]; SLC5A1 [PMID 1502195, 9278552, 20073493]; SOD1 [PMID 1502195, 9278552, 16583143, 17888947, 19325915, 26694608]; SP1 [PMID 1502195, 9278552, 20073493]; STAR [PMID 8218930, 15167967, 19001523, 21513769]; TF [PMID 1502195, 9278552, 17034863, 23896426]; TK1 [PMID 16968468, 22303861, 28454271]; TNF [PMID 1502195, 2107032, 8218930, 8980878, 9278552, 10820229 and 10 more]; TNFAIP3 [PMID 1502195, 9278552, 21035309]; TP53 [PMID 1502195, 8218930, 9278552, 15167967, 16768444, 16909841 and 3 more]; TP73 [PMID 1502195, 9278552, 17170001]; TPI1 [PMID 1502195, 9278552, 14534351]; TRAF1 [PMID 1502195, 9278552, 21035309]; TTR [PMID 1502195, 9278552, 17630783, 23896426]; TUFM [PMID 1502195, 9278552, 14534351]; VEGFA [PMID 1502195, 8218930, 9278552, 15167967, 16606632, 18832182 and 1 more]; VTN [PMID 1502195, 9278552, 23896426]; WT1 [PMID 8218930, 15167967, 19001523, 21513769].
IL1A changes the state of XPA [PMID 1502195, 9278552, 10783332, 15265038, 17512921, 28552776].
IL1A controls consumption of Zinc deficiency [PMID 2458983]; ethanol [PMID 16968468]; prostaglandin D2 [PMID 21513769].
IL1A controls expression of BDKRB1; BIRC2; CAT [PMID 8317554]; CCL2; CCL8; COL2A1; CRP [PMID 17884346]; CXCL1; CXCL10; CXCL3; CXCL8 [PMID 8006454]; ELF3; FGF2; GCH1; GCLC [PMID 27818126]; GCLM; HMOX1 [PMID 27818126]; ICAM1; IL1B [PMID 17884346]; IL6; IL9 [PMID 10820229]; IVL; JUN; MMP1; MMP13.
IL1A controls expression of MMP3; MMP9; MT1G [PMID 22722935]; MT2A; NQO1 [PMID 27818126]; PPARG [PMID 27818126]; PRKCQ; PTGS1; PTGS2 [PMID 14742690]; PTX3; S100A8; S100A9; SAA1; SERPINB2; SOD1 [PMID 8317554]; SOD2 [PMID 7476933, 8317554]; SOX9; TNF [PMID 14742690]; VCAM1; VEGFA.
IL1A controls production of Zinc deficiency [PMID 9278552]; nitric oxide [PMID 16968468]; prostaglandin E2 [PMID 8218930, 15167967, 21513769]; prostaglandin F2alpha [PMID 21513769]; prostaglandin I2 [PMID 21513769].
IL1A has its expression controlled by AHR [PMID 34520756]; CAT [PMID 21703343]; CXCL16 [PMID 34653535]; HNRNPD [PMID 21135123]; IFNG [PMID 15779068, 21878375]; IL1B [PMID 21878375]; IL1RN [PMID 32316988]; LCN2 [PMID 24570342]; OLR1 [PMID 34653535]; PIK3R1 [PMID 28836394]; RELA [PMID 34520756]; SCARB1 [PMID 34653535]; SOD2 [PMID 8702551, 21045076]; TGFB1 [PMID 30165855]; TNF [PMID 21878375, 30096344, 30547786].
IL1A has its state changed by ABCC2 [PMID 21818627, 23962744, 28341207, 29103985, 29681089]; AGTR1 [PMID 21818627, 23962744, 26599707, 28341207, 29103985]; APP [PMID 21818627, 23962744, 28341207, 29103985, 33971107]; BCHE [PMID 12781210, 30080993]; BICD1 [PMID 21818627, 23962744, 28341207, 29103985, 31846791]; CAT [PMID 21818627, 23962744, 28341207, 29103985, 30477822]; CDH13 [PMID 21818627, 23962744, 28341207, 29103985, 30476760]; CTSLP8 [PMID 23999410, 34510316]; CYP1A1 [PMID 21818627, 23962744, 28341207, 29103985, 29627601, 29681089]; CYP1A2 [PMID 21818627, 23962744, 28341207, 29103985, 29681089]; CYP2A6 [PMID 10616189, 12781210]; CYP2B6 [PMID 21818627, 23962744, 28341207, 29103985, 29681089]; CYP2C19 [PMID 21818627, 23962744, 28341207, 29103985, 29681089]; CYP2D6 [PMID 15541258, 17467819, 21818627, 23962744, 28341207, 29103985 and 1 more]; CYP2E1 [PMID 15051535, 16522979]; DEK [PMID 23999410, 28558019]; FLOT1 [PMID 22669515, 29484482, 32316988]; FLOT2 [PMID 22669515, 29484482, 32316988]; G3BP1 [PMID 23999410, 35945655]; GEMIN4 [PMID 21818627, 23962744, 28341207, 29103985]; GRB14 [PMID 21818627, 23962744, 27281273, 28341207, 29103985]; GSTP1 [PMID 21818627, 22228263, 23962744, 24117884, 28341207, 29103985 and 1 more]; IL1F10 [PMID 21818627, 23962744, 28341207, 29103985, 31846791]; IL1RN [PMID 21818627, 23962744, 28341207, 29103985, 31846791, 32316988]; IL6 [PMID 21818627, 23962744, 25133672, 26911440, 28341207, 29103985].
IL1A has its state changed by KCNQ1 [PMID 21818627, 23962744, 27281273, 28341207, 29103985]; MIR149 [PMID 21818627, 23962744, 28341207, 29103985, 34331613]; MPO [PMID 25531135, 28444390]; NAT2 [PMID 21818627, 23962744, 28341207, 29103985, 29681089]; NFATC4 [PMID 34474091]; NR1I3 [PMID 23999410, 32428594]; PKM [PMID 22574221, 23999410]; PNPLA6 [PMID 16522979, 20603202]; PRKAA2 [PMID 21818627, 23962744, 28341207, 29103985, 29753072]; PSEN1 [PMID 21818627, 23962744, 28341207, 29103985, 33971107]; PTPRD [PMID 21818627, 23962744, 27281273, 28341207, 29103985]; SLC16A1 [PMID 12781210, 17976262, 19239227]; SLCO1B1 [PMID 21818627, 23962744, 28341207, 29103985, 29681089]; SLCO1B3 [PMID 21818627, 23962744, 28341207, 29103985, 29681089]; SOD2 [PMID 21818627, 23962744, 28341207, 29103985, 30477822]; TAB2 [PMID 21818627, 23962744, 28341207, 29103985]; TRPV1 [PMID 21818627, 23962744, 26599707, 28341207, 29103985]; UBE2E2 [PMID 21818627, 23962744, 27281273, 28341207, 29103985]; VPS26A [PMID 21818627, 23962744, 27281273, 28341207, 29103985]; XPC [PMID 21818627, 23962744, 26655675, 28341207, 29103985]; YWHAZ [PMID 23999410, 35945655].
IL1A is affected by (-)-epigallocatechin 3-gallate [PMID 20706672, 22079256]; (S)-colchicine [PMID 11154858]; 1,1'-azobis(N,N-dimethylformamide) [PMID 7476933]; 1,3-benzothiazole-2-thiol [PMID 33715048]; 1-(alpha-Methyl-4-(2-methylpropyl)benzeneacetate)-beta-D-Glucopyranuronic acid [PMID 26528891]; 1-O-palmitoyl-2-O-(5-oxovaleryl)-sn-glycero-3-phosphocholine [PMID 16386258]; 1-chloro-2,4-dinitrobenzene [PMID 7476933, 12781210, 18652873, 33715048]; 1-fluoro-2,4-dinitrobenzene [PMID 8006454, 12781210]; 1-nitropyrene [PMID 19428942, 21540303]; 1-phenyl-1-cyclopentanecarboxylic acid 2-[2-(diethylamino)ethoxy]ethyl ester [PMID 32816093]; 15-deoxy-delta(12,14)-prostaglandin J2 [PMID 14998300]; 17beta-estradiol [PMID 10614622, 10731640, 30165855]; 2,2',5,5'-tetrachlorobiphenyl [PMID 36804509]; 2,2'-bipyridine [PMID 24570342]; 2,2,2-trichloroethanol [PMID 23041168]; 2,3,7,8-tetrachlorodibenzodioxine [PMID 16039398, 19684285, 23152189, 24713691, 27562557, 28351761 and 3 more]; 2,4,6-trinitrobenzenesulfonic acid [PMID 12781210]; 2-(2-amino-3-methoxyphenyl)chromen-4-one [PMID 15728660, 20464547]; 2-palmitoylglycerol [PMID 37199045]; 2-tert-butylhydroquinone [PMID 30806763]; 2-trans,6-trans,10-trans-geranylgeranyl diphosphate [PMID 15728660]; 22-Hydroxycholesterol [PMID 19426978]; 3,3',4,4',5-pentachlorobiphenyl [PMID 26519613, 28351761, 35618242]; 3,3',4,4'-tetrachlorobiphenyl [PMID 26519613]; 3,3',5-triiodo-L-thyronine [PMID 32816093].
IL1A is affected by 3-methylcholanthrene [PMID 14993811]; 4-(ethoxymethylene)-2-phenyloxazol-5-one [PMID 12781210, 33715048]; 4-nitrobenzyl bromide [PMID 33715048]; 4-octylphenol [PMID 37207816]; 4-tert-butylphenol [PMID 28836394]; 8-Br-cAMP [PMID 11230753, 22079614]; Arsenic [PMID 16835338, 19945496, 33736254]; Arsenic Trioxide [PMID 17530438, 22521957, 31734849]; Benzoyl peroxide [PMID 7665919, 8435107, 11522381]; CGP 52608 [PMID 28238834]; Calphostin C [PMID 16532021]; Copper [PMID 24690739, 30911355]; Delta(9)-tetrahydrocannabinol [PMID 16039398, 29691375]; Didecyldimethylammonium [PMID 32763356]; Dithiothreitol [PMID 7476933]; Goe 6976 [PMID 16532021]; Gold [PMID 36057382]; LY294002 [PMID 29775649]; Lactic Acid [PMID 23999410, 30851411]; Licochalcone B [PMID 33647349]; Metaproterenol [PMID 32816093]; Mofezolac (TN) [PMID 15167967]; N(alpha)-methyl-L-tryptophan [PMID 31054353]; N-acetyl-L-cysteine [PMID 7476933, 24570342, 26138014, 28836394]; N-benzyloxycarbonyl-L-leucyl-L-leucyl-L-leucinal [PMID 11230753, 15728660].
IL1A is affected by N-ethylmaleimide [PMID 7476933]; N-tosyl-L-phenylalanyl chloromethyl ketone [PMID 7476933]; NS-398 [PMID 11230753, 15167967]; Nicotine [PMID 18082304]; Nonidet P-40 [PMID 26552463]; Nonylphenol [PMID 10614622]; Osajin [PMID 20706672]; Platelet Activating Factor [PMID 16386258]; Polystyrenes [PMID 25102311]; Resveratrol [PMID 17929310, 20706672, 22933405, 24707119, 27818126]; S-(1,2-dichlorovinyl)-L-cysteine [PMID 35811015]; SB 203580 [PMID 14742690, 15728660, 16532021]; SB-202190 [PMID 20464547, 29775649]; Silver [PMID 22342292, 26968431]; Tolmetin glucuronide [PMID 26528891]; Trihexyphenidyl [PMID 32816093]; Triton X-100 [PMID 23999410]; Trolox [PMID 15613243]; Verapamil [PMID 15613243]; Z-Val-Phe-H [PMID 24024155]; Zinc deficiency [PMID 1502195]; acetylsalicylic acid [PMID 14742690, 32816093]; acyclovir [PMID 32816093]; afimoxifene [PMID 23373633]; albendazole [PMID 16861626].
IL1A is affected by albuterol [PMID 32816093]; all-trans-retinoic acid [PMID 17214633, 33167477]; aluminium oxide [PMID 15183442]; amikacin [PMID 32816093]; amiodarone [PMID 19774075]; amodiaquine [PMID 32816093]; anthra[1,9-cd]pyrazol-6(2H)-one [PMID 12832416]; aripiprazole [PMID 31476115]; arsenite(3-) [PMID 16085347]; asbestos [PMID 22398240]; benzatropine [PMID 32816093]; benzene [PMID 21147609]; benzo[a]pyrene [PMID 16002475, 17879257, 19152381, 20064835, 20464547, 22178795 and 3 more]; benzo[a]pyrene diol epoxide I [PMID 20018196]; benzoic acid [PMID 12781210]; benzyl alcohol [PMID 19878710]; beta-naphthoflavone [PMID 8156173, 32151702]; biperiden [PMID 32816093]; bis(2-chloroethyl) sulfide [PMID 8603935, 11428647, 18852015]; bisphenol A [PMID 10614622, 20170705, 25181051]; bromfenac [PMID 32816093]; bromoacetate [PMID 19753638]; butan-1-ol [PMID 29432896]; butanal [PMID 26079696]; cadmium atom [PMID 18082304].
IL1A is affected by cadmium dichloride [PMID 26138014]; cadmium selenide [PMID 22342292]; cadmium sulfate [PMID 12064557, 14676411]; cannabidiol [PMID 33244087, 36519830]; cannabinoid [PMID 31250491]; carazolol [PMID 30503853]; carbonyl cyanide p-trifluoromethoxyphenylhydrazone [PMID 16039398]; carteolol [PMID 37120125]; cetylpyridinium [PMID 25290854]; chelator [PMID 30911355]; chlorogenic acid [PMID 20706672]; chloropicrin [PMID 26352163]; chloroquine [PMID 15139008]; chlorothalonil [PMID 32289622]; cinnamaldehyde [PMID 25290854, 28219650, 30806763, 33715048]; cinnamyl alcohol [PMID 33715048]; ciprofloxacin [PMID 16968468]; clavulanic acid [PMID 32816093]; copper(II) chloride [PMID 22954531]; copper(II) oxide [PMID 22954531]; cortisol [PMID 18722610, 21980503]; crocidolite asbestos [PMID 7539275, 24160326, 25757056]; cycloheximide [PMID 19684285]; desferrioxamine B [PMID 21703343]; dexamethasone [PMID 15167967].
IL1A is affected by dichloromethane [PMID 30503853]; diclofenac [PMID 32816093]; diethyl maleate [PMID 7476933]; dimethyl sulfoxide [PMID 21878375]; dimethylarsinous acid [PMID 19945496, 23487506]; dioxygen [PMID 8702551, 24024155]; disulfiram [PMID 24690739]; dodecane [PMID 19720135]; doxorubicin [PMID 29803840]; enalapril [PMID 17299153]; entacapone [PMID 32816093]; entinostat [PMID 27188386]; erlotinib hydrochloride [PMID 27738319]; esmolol [PMID 32816093]; estriol [PMID 10731640]; estrone 3-sulfate [PMID 10731640]; ethambutol [PMID 32816093]; ethanol [PMID 28964808, 29432896, 34474091]; etodolac [PMID 32816093]; eugenol [PMID 30806763, 33715048]; farnesol [PMID 30806763]; fexofenadine [PMID 32816093]; flucloxacillin [PMID 28444390]; fludrocortisone [PMID 32816093]; flufenamic acid [PMID 10866999].
IL1A is affected by folic acid [PMID 22975265, 24657277]; formaldehyde [PMID 18082304]; fullerene [PMID 22342292]; fulvestrant [PMID 10614622]; gemcitabine [PMID 20531411]; genistein [PMID 20706672]; geraniol [PMID 19878710]; glyoxal [PMID 33715048]; gold molecular entity [PMID 30096344, 34973136]; griseofulvin [PMID 11367519]; hesperetin [PMID 24707119]; hexadecane [PMID 19720135]; hexadecanoic acid [PMID 30547786, 33736254]; hexane [PMID 30503853]; hydrogen peroxide [PMID 11378323, 26339600, 32949572, 37894611]; hydrolysable tannin [PMID 15976037]; hydroquinone [PMID 28836394, 31256213]; ibuprofen [PMID 11230753, 17070997]; indometacin [PMID 11230753]; iron(III) citrate [PMID 29959986]; isoniazide [PMID 28444390, 32816093]; isoprenaline [PMID 24286936, 32816093]; ivermectin [PMID 16861626]; ketoconazole [PMID 32816093]; leupeptin [PMID 21818627].
IL1A is affected by levofloxacin [PMID 32816093]; limonene [PMID 19878710]; lipopolysaccharide [PMID 1868253, 8702551, 9085146, 9122163, 10866999, 15371095 and 38 more]; losartan [PMID 17299153]; malathion [PMID 37047231]; mebendazole [PMID 32816093]; mercaptoethanol [PMID 7476933]; mesalamine [PMID 27818126]; methotrexate [PMID 17379860, 17400583, 19100307, 24657277]; methylarsonous acid [PMID 20045430, 20886546, 22108045]; methylisothiazolinone [PMID 30806763, 31629900]; metoprolol [PMID 17467819]; mevalonic acid [PMID 15728660]; mifepristone [PMID 18722610]; mitomycin C [PMID 34624459]; nebivolol [PMID 17467819]; nefazodone [PMID 32816093]; nickel atom [PMID 23195993]; nickel dichloride [PMID 11378323, 17312168, 18437699]; nickel sulfate [PMID 15679580]; nitrososulfamethoxazole [PMID 28444390]; ochratoxin A [PMID 26394380, 28286205]; octenidine [PMID 30240708]; oleic acid [PMID 30547786]; ozone [PMID 12377989, 17575079, 21043989, 28046113, 28623178, 31476115].
IL1A is affected by paliperidone palmitate [PMID 32816093]; paraquat [PMID 20883675, 22938100, 28012437, 34097952, 35182771]; parthenolide [PMID 16921510]; penbutolol [PMID 32816093]; peptidoglycan [PMID 15860229]; perfluorooctane-1-sulfonic acid [PMID 32790152]; perfluorooctanoic acid [PMID 32790152]; permethrin [PMID 37047231]; phenethyl caffeate [PMID 16085347]; phenol [PMID 8006454, 16522979]; phloretin [PMID 24707119]; phorbol 13-acetate 12-myristate [PMID 7665919, 8435107, 8702551, 9122163, 21045076]; pioglitazone [PMID 32816093]; polychlorobiphenyl [PMID 21334430]; polycyclic arene [PMID 16002475]; polymyxin B2 [PMID 21703343]; potassium chromate [PMID 22079256]; potassium dichromate [PMID 20619327]; potassium hydroxide [PMID 21469165]; primaquine [PMID 32816093]; primidone [PMID 32816093]; procyclidine [PMID 32816093]; promethazine [PMID 32816093]; pterostilbene [PMID 34474091]; puerarin [PMID 20706672].
IL1A is affected by quercetin [PMID 16532021, 17929310, 22185406, 23727915]; resorcinol [PMID 30806763]; rofecoxib [PMID 17070997, 32816093]; rotenone [PMID 32949572]; silibinin [PMID 24707119, 33839235]; silicon dioxide [PMID 19428942, 22300531, 23806026, 25351596, 29484482, 32316988 and 1 more]; silver molecular entity [PMID 29703973, 30096344]; simvastatin [PMID 15728660]; sodium arsenite [PMID 12679051, 20886546, 21911445, 24570342, 26535918, 34032870 and 2 more]; sodium chloride [PMID 11378323]; sodium dodecyl sulfate [PMID 11378323, 12781210, 15679580, 19878710, 21469165, 25290854 and 1 more]; tetradecane [PMID 19720135]; tetraphene [PMID 8156173]; thiostrepton [PMID 22321511]; thiram [PMID 33715048]; tienilic acid [PMID 32816093]; titanium dioxide [PMID 19695317, 22342292]; toluene 2,4-diisocyanate [PMID 1699434]; trazodone [PMID 32816093]; trichostatin A [PMID 24935251]; tridecane [PMID 19720135]; troglitazone [PMID 19631733, 32816093]; tungsten molecular entity [PMID 28666766]; undecenoic acid [PMID 21469165]; urethane [PMID 18082304].
IL1A is affected by usnic acid [PMID 22777745]; valproic acid [PMID 17292431, 25979313, 28001369, 32816093]; vanadyl sulfate [PMID 16330358]; vorinostat [PMID 18769122, 34250664]; wortmannin [PMID 16968468]; zidovudine [PMID 7979221]; zinc sulfate [PMID 22722935]; zomepirac [PMID 29154782].
IL1A is in a complex with RORA.